Kinetic measurements of one enzymatic reaction
Dalbergia nigrescens: beta-apiosyl-beta-glucosidase (EC 3.2.1.161), A3RF67. Source: Purification of an isoflavonoid 7-O-beta-apiosyl-glucoside beta-glycosidase and its substrates from Dalbergia nigrescens Kurz (PMID 16098548).
  forward direction; tissue seed; rate law Michaelis-Menten; pH 5, 30 °C; kcat/Km(Daidzin) 4.4e+06 M^-1 s^-1, kcat 480 s^-1, Km(Daidzin) 0.00011 M
Homo sapiens: beta-glucosidase (EC 3.2.1.21), GBA3 (Q9H227). Source: Functional expression of human liver cytosolic b-glucosidase in Pichia pastoris (PMID 11784319).
  forward direction; tissue liver; rate law Michaelis-Menten; recombinant; pH 6.5, 37 °C; kcat 3.55 ± 0.16 s^-1, concentration(Daidzin) 2.3e-05 to 0.0006 M, specific enz. activity 4.583e-05 mol s^-1 g^-1, Km(Daidzin) 0.118 ± 0.011 M, kcat/Km(Daidzin) 3e+04 M^-1 s^-1
Homo sapiens: beta-glucosidase (EC 3.2.1.21), GBA3 (Q9H227). Source: Substrate (aglycone) specificity of human cytosolic beta-glucosidase (PMID 12667141).
  forward direction
  values for mutant V168Y, pH 6.5, 37.0 °C: Km(Daidzin) 0.00047 M, kcat(Daidzin) 0.69 s^-1, kcat/Km(Daidzin) 1460 M^-1 s^-1
  values for mutant Y308F, pH 6.5, 37.0 °C: Km(Daidzin) 0.000177 M, kcat(Daidzin) 1.42 s^-1, kcat/Km(Daidzin) 8000 M^-1 s^-1

Reaction: H2O + Daidzin <-> beta-D-Glucose + Daidzein (SABIO-RK)